Benzo(a)pyrene (part 1 of 18)
Mus musculus, Comparative Toxicogenomics Database, MeSH D001564

Benzo(a)pyrene results in increased expression of mRNA:
- Aamp, Aarsd1, Aatf, Abca17, Abca2, Abca6, Abcc5, Abcc9, Abcf2, Abcg1, Abcg4, Abhd1, Abhd14b, Abhd17b, Abi1, Abi3, Ablim2, Acaa2, Acadl, Acan, Acap3, Acat1, Acer3, Aco1, Acot10, Acot7, Acp2, Acp6, Acsbg1, Acss1, Acta2, Actb, Actg2, Actn1, Actr10, Actr3, Acvrl1, Acy1, Acy3, Mapda, Adam9, Adamts2, Adar, Adarb1, Adcy7, Adcy9, Adcyap1r1, Add3, Adgre1, Adgre5, Adgrl1, Adh1, Adh5, Adipoq, Adk, Adora1, Adprh, Adrb1, Adss1, Aff1, Agap1, Agfg2, Ago3, Ago4, Agpat3, Agtrap, Ahctf1, Ahi1, Ahnak2, Ahsa1, Ahsa2, Ahsg, Aif1, Aifm1, Aimp2, Ak3, Akap10, Akap8, Akr1e1, Akt3, Aktip, Aldh6a1, Alg10, Alg12, Alg5, Alkbh4, Alkbh5, Alox5ap, Amd2, Amigo1, Amigo2, Anapc4, Anapc7, Angel2, Angpt2, Ank, Ankle2, Ankrd17, Ankrd40, Ankrd46, Ankrd50, Ankzf1, Anln, Ano1, Anp32a, Anp32e, Antxr1, Anxa1, Anxa2, Anxa3, Anxa4, Ap1g1, Ap1s1, Ap2b1, Ap3b1, Ap3m1, Ap3m2, Apcs, Apex1, Aph1b, Apip, Aplf, Aplp1, Apoa1, Apobec1, Apoc1, Aprt, Aptx, Aqp1, Aqr, Arcn1, Arf2, Arf5, Arf6, Arfrp1, Arhgap1, Arhgap25, Arhgap29, Arhgap30, Arhgdib, Arhgef1, Arhgef18, Arhgef25, Arhgef6, Arid2, Arl1, Arl11, Arl16, Arl2bp, Arl3 (PMID 22228805)
- Arl8a, Armc8, Armcx3, Armcx5, Arpc1b, Arpc5l, Arpp19, Arrb1, Arrdc3, Arsa, Art3, Art4, Arv1, Asah1, Asb3, Asb6, Ascc1, Asf1a, Asl, Asnsd1, Asph, Asxl2, Atad1, Ate1, Atf6b, Atg10, Atg12, Atg2a, Atg2b, Atg3, Atn1, Atp10a, Atp10d, Atp13a1, Atp2a3, Atp2c1, Atp5f1a, Atp5f1e, Atp5mk, Atp5pd, Atp6ap1, Atp6v0b, Atp6v0d2, Atp6v0e, Atp6v1c1, Atp6v1e1, Atpsckmt, Atxn10, Atxn3, Atxn7l2, B3gnt5, B4galt3, Babam2, Bace1, Bag2, Bag5, Bag6, Bahcc1, Banf1, Bbs12, Bbs2, Bbs9, Bcap31, Bccip, Bckdhb, Bcl2l12, Bcl6b, Bcl7a, Bclaf1, Bcor, Bdh1, Becn1, Bex2, Bicd2, Bid, Bik, Birc2, Bloc1s4, Bloc1s5, Bloc1s6, Bltp3b, Blvra, Bmal1, Bmp1, Bmp4, Bmp6, Bmpr1a, Bmpr1b, Bmx, Bnip2, Brcc3, Brd4, Brd9, Bri3, Brip1, Brms1, Brox, Bst2, Btbd10, Btf3, Btg1, Btg3, Bub3, Bud23, Bud31, Rpf1, Bzw1, C1qb, C1s1, C3, Cacnb2, Cacnb3, Cald1, Calm2, Calu, Camk2d, Camk2g, Camta2, Capg, Capn1, Casp4, Casp8, Castor2, Cav1, Cavin3, Cblb, Cbx7, Cc2d1a, Cc2d1b, Ccar1, Ccdc117, Ccdc12, Ccdc126, Ccdc127, Ccdc163, Ccdc25, Ccdc3, Ccdc59, Ccdc68, Ccdc82, Ccdc88a, Ccdc90b, Ccdc91, Cchcr1, Ccl11, Ccl19, Ccl27a, Ccl3, Ccl4, Ccl5 (PMID 22228805)
- Ccl6, Ccl7, Ccn5, Ccndbp1, Ccnl1, Ccpg1, Cct6a, Cct7, Cct8, Cd151, Cd163, Cd180, Cd209d, Cd22, Cd274, Cd320, Cd34, Cd52, Cd53, Cd59b, Cd63, Cd68, Cd81, Cd84, Cd86, Cd9, Cdc123, Cdc14b, Cdc16, Cdc42ep1, Cdc42ep3, Cdc5l, Cdh11, Cdk10, Cdk20, Cdkal1, Xtbd1, Cdr2, Cela1, Celf2, Cenpb, Cenpl, Cenpq, Cep135, Cep43, Cep57, Cep97, Cept1, Cers2, Cers4, Cetn3, Cfap20, Cfb, Cfdp1, Cfl2, Cggbp1, Ch25h, Chchd10, Chchd6, Chchd7, Chdh, Chil3, Chka, Chmp2a, Chmp5, Chpf, Chrd, Chrne, Chst3, Chst7, Chsy1, Ciao1, Ciao2b, Cic, Cilk1, Cirbp, Cisd1, Ciz1, Cklf, Clcn7, Cldn12, Cldn15, Cldn9, Clec10a, Clec4a3, Clec4d, Clec4n, Clic1, Clip1, Clns1a, Clpx, Clstn1, Cmbl, Cmtm6, Cnga1, Cnih1, Cnn1, Cnn2, Cnn3, Cnot10, Cnot2, Cnot4, Cnot9, Cnp, Cnr2, Cntn6, Cog2, Cog8, Coil, Col4a6, Colec12, Commd1, Commd8, Cop1, Cope, Copg1, Cops5, Cops6, Copz2, Coq4, Coq7, Coro1a, Coro1b, Coro1c, Cox11, Cox7a2, Cpne2, Cpq, Cpsf2, Cpsf6, Cpt1b, Cr1l, Crcp, Creb1, Creb3, Creld2, Crem, Crip2, Cript, Crlf3, Crls1, Crtc1, Crybg3, Cryzl1, Cs, Cse1l, Csf1, Csf2ra, Csf3r, Csgalnact1 (PMID 22228805)
- Csk, Csnk1g2, Csnk2a2, Cspg5, Cspp1, Csprs, Csrp1, Csrp2, Cst3, Cstb, Cstf3, Ctcf, Ctdp1, Ctla4, Ctnnb1, Ctps1, Ctr9, Ctsa, Ctsb, Ctsh, Ctsl, Ctso, Ctss, Ctsw, Ctsz, Cuedc2, Cul1, Cul2, Cux1, Cx3cl1, Cxcl1, Cxcl12, Cxcl16, Cyb561d1, Cyb5r1, Cyba, Cyp20a1, Cyp27a1, Cyp2b10, Cyp2d40, Cyp2j11, Cyp4f14, Cyp4f18, D3Ertd751e, D5Ertd579e, Ferry3, Daam1, Dab2ip, Dag1, Dap3, Dapp1, Dazap2, Dbi, Dbndd2, Dcaf11, Dcaf13, Dclre1b, Dcn, Dcp1a, Dcp1b, Dcps, Dctn2, Dctn5, Dctn6, Dcun1d1, Dcun1d4, Dcun1d5, Ddah2, Ddit3, Ddt, Ddx1, Ddx19a, Ddx19b, Ddx21, Ddx3x, Ddx3y, Ddx46, Ddx47, Ddx50, Ddx54, Dedd, Def6, Defb25, Degs1, Dek, Dennd1a, Dennd2b, Dera, Derl2, Desi2, Dexi, Dgcr8, Dgkg, Dgkz, Dhdds, Dhodh, Dhrs7, Dhx15, Dhx29, Dhx30, Dhx32, Dhx33, Dhx35, Dhx36, Dhx57, Dhx8, Dis3l, Dkk3, Dld, Ldhd, Dlg3, Dlgap4, Dmap1, Dnajb6, Dnajc10, Dnajc17, Dnajc3, Dnajc30, Dnajc4, Dnajc8, Dnase1l1, Dnm1l, Dnmt1, Dnttip1, Dok3, Dok4, Dpep2, Dph2, Dph3, Dpm2, Dpp7, Dpt, Dpy30, Dpysl2, Dram2, Drg1, Drosha, Dsp, Dst, Dstn, Dtd1, Dtwd1, Dtx4, Dtymk, Dus1l, Dusp16, Dusp6, Dut, Dynlrb1, Dyrk1a, Dyrk2 (PMID 22228805)
- Dysf, Dzip1, E2f5, E4f1, Ear10, Ear12, Ebf1, Ebna1bp2, Ebpl, Ech1, Eci2, Ecm2, Ecsit, Eef1a1, Eef1b2, Eef2k, Efemp2, Efl1, Efna1, Efnb3, Egln1, Egln2, Egr2, Ehd3, Eif1a, Eif2a, Eif2s3x, Eif2s3y, Eif3f, Eif3g, Eif3h, Eif3i, Eif3j1, Eif3k, Eif3l, Eif4a1, Eif4enif1, Eipr1, Elac2, Elavl1, Elf1, Elmo1, Elmo2, Elmo3, Elp1, Elp2, Elp5, Emb, Emc9, Emg1, Emid1, Eml3, Emp3, Eno2, Enoph1, Enpp1, Enpp2, Enpp5, Ensa, Entrep3, Epas1, Epb41l5, Epc1, Epc2, Epdr1, Ephb4, Epm2aip1, Epn2, Eps15, Epsti1, Ercc1, Ercc3, Ercc8, Ergic2, Ergic3, Erh, Erich1, Esm1, Esr1, Esyt1, Esyt3, Etaa1, Eva1b, Evi5, Evl, Exd2, Exoc2, Exoc6, Exoc7, Exoc8, Exosc1, Exosc7, Exosc8, Ext2, Extl3, F7, F9, Fa2h, Fadd, Fads3, Faf1, Fahd2a, Sir2l1, Fam120b, Fam131a, Fam167b, Fam168b, Fam171a1, Fam20a, Fam20c, Fam3c, Fam50a, Fam91a1, Fancl, Fastk, Fastkd1, Fau, Fblim1, Fbxl12, Fbxl22, Fbxl4, Fbxl5, Fbxo2, Fbxo25, Fbxo3, Fbxo33, Fbxo38, Fbxo4, Fbxo6, Fbxo8, Fbxw17, Fcer1g, Fcf1, Fcgr2b, Fcgr3, Fcgr4, Fchsd2, Fcsk, Fdxr, Fem1c, Fermt2, Fetub, Fez1, Fgd5, Fgd6, Fgf1, Fgl2, Fhl1, Fip1l1, Fjx1 (PMID 22228805)
- Fkbp1b, Fkbp2, Fkbp7, Fktn, Flna, Flot2, Flywch2, Fmnl3, Fnbp1, Fnta, Fntb, Foxc2, Foxj2, Foxj3, Foxred1, Foxs1, Fpgs, Fpr2, Fryl, Frzb, Ftsj1, Ftsj3, Fut8, Fxyd1, Fxyd5, Fxyd7, Fyco1, Fzd8, Gabarapl2, Gabpa, Gadd45b, Gal3st4, Galns, Ganab, Gapvd1, Gar1, Gart, Gas2l1, Gatb, Gba1, Gcdh, Gch1, Gcnt2, Gde1, Gdf3, Gdi1, Gdpd5, Gemin2, Get4, Gfm1, Gga1, Ggnbp2, Ghitm, Ghr, Git2, Gja4, Gja5, Gja6, Gjc1, Gkap1, Glb1l2, Gldn, Gle1, Glg1, Glrx2, Glt8d1, Gmds, Gmppa, Gmpr2, Gnao1, Gnb4, Gng8, Gngt2, Gnl2, Gnl3, Gnl3l, Gnpda2, Gnptab, Golga1, Golga2, Golga4, Golga5, Golm2, Golph3l, Gorasp1, Gorasp2, Gosr2, Got1l1, Gpc4, Gpd2, Gphn, Gpn1, Gpn2, Gpnmb, Gpr137b, Gpr176, Gpr18, Gpr21, Gpr65, Gphr, Gprasp1, Gpx1, Gramd4, Grb14, Grk5, Grk6, Grpr, Gstm5, Gstt1, Gstt3, Gtf2e1, Gtf2e2, Gtf2f1, Gtf2h2, Gtf2h3, Gtf3c4, Gtpbp8, Guca1b, Gucy1a1, Gucy1b1, Gusb, Gvin1, Gxylt1, Gyg1, Gzf1, H1f0, H2-Aa, H2bc11, H2bc12, H2bc15, H2bc4, H2-K1, H2-M2, H2-M3, H2-Q1, H2-Q7, H2-Q8, H3c13, Hacd1, Hacd4, Hace1, Hadh, Hadhb, Hal, Has1, Haus1, Havcr2, Hax1, Hbb-b1, Hbegf (PMID 22228805)
- Hbs1l, Hcfc1, Hcfc2, Hcls1, Hcst, Hdac10, Hdac2, Hdac5, Hddc2, Heatr1, Heatr5a, Hectd3, Herc3, Herc4, Hexb, Hey2, Heyl, Hif3a, Higd1a, Hipk3, Hirip3, Hivep1, Hk3, Hmg20a, Hmga1, Hmgn2, Hmgxb4, Hmox2, Hnrnpab, Hnrnpc, Hnrnpdl, Hnrnpm, Hoxb4, Hoxd9, Hprt1, Hps3, Hps6, Hpse, Hsbp1, Hsd17b10, Hsd3b7, Hsdl1, Hsf1, Hspa4, Hspb6, Hspbap1, Hspd1, Hspe1, Htr4, Huwe1, Hvcn1, Hyi, Ice2, Id2, Id3, Id4, Idh2, Ier3ip1, Ier5l, Ifi27, Ifi30, Ifi47, Ifit2, Ifitm2, Ifitm6, Ifna6, Ifnar2, Ifngr1, Ifngr2, Ift20, Igf2r, Igfbp7, Igsf9, Ihh, Ik, Ikbke, Ikzf5, Il10ra, Il10rb, Il15ra, Il16, Il17rd, Il18bp, Il1rn, Il22b, Il2rg, Il6st, Il7r, Ilf3, Ing4, Inhba, Ino80c, Insig1, Ints1, Ints3, Ints5, Ints6l, Ipmk, Iqcb1, Irag1, Irag2, Irak2, Irak3, Irf2, Irf2bp1, Irf8, Irgm1, Irgq, Irx2, Isg20, Isy1, Itga5, Itga7, Itga9, Itgb1, Itgb2, Itgb5, Itgbl1, Itih2, Itih4, Itm2b, Jade1, Jag1, Jak1, Jak2, Jam2, Jam3, Jazf1, Jun, Kalrn, Kat6b, Kat7, Kazald1, Kcnab1, Kcnc4, Kcne4, Kcnj15, Kcnj4, Kcnma1, Kcnmb1, Kctd10, Kctd12, Kctd12b, Kctd2, Kctd3, Kctd6, Kdm1a, Kdm3a, Kdm4b, Kdm5d (PMID 22228805)
- Kif1b, Kin, Klc1, Klf16, Klf3, Klf7, Klhdc4, Klhl17, Klhl18, Klhl23, Klhl6, Klhl7, Klhl8, Klrd1, Kmt5a, Kng1, Kng2, Kpna3, Kpna6, Kpnb1, Kras, Krabd3, Krcc1, Krit1, Krtcap3, Kti12, L1td1, L3mbtl2, Lamc3, Lamp2, Lamtor2, Lancl1, Laptm4b, Laptm5, Large1, Larp6, Lars1, Lars2, Lat2, Lcn2, Lcp1, Lemd2, Leo1, Leprotl1, Lgals1, Lgals3, Lgals4, Lgals8, Lgi2, Lhfpl6, Lhx3, Lias, Lig1, Lig4, Lilra6, Lilrb4a, Lims2, Lin7c, Lins1, Lipa, Litaf, Llph, Lman1, Lmbr1, Lmf2, Lmod1, Lnpep, Lonp2, Lpar1, Lpcat3, Lpxn, Lrfn3, Lrp1, Lrp12, Lrpprc, Lrrc14, Lrrc28, Lrrc40, Lrrc49, Lrrfip1, Lrsam1, Lsm10, Lsm2, Lsm6, Lsm8, Ltbp1, Ltbp3, Ltbp4, LTO1, Ltv1, Luc7l2, Luzp1, Ly86, Ly9, Ly96, Lyar, Lynx1, Lypla1, Lyplal1, Lysmd2, Lztr1, M6pr, Mad1l1, Mad2l1, Mad2l1bp, Magoh, Magohb, Malt1, Maml1, Man2a2, Man2c1, Manea, Mansc1, Map1lc3b, Map1s, Map2k1, Map2k2, Map2k5, Map3k11, Map3k7cl, Map3k8, Map7d1, Map7d3, Mapk1, Mapk1ip1, Mapkap1, Mapt, Marchf1, Marchf7, Marchf8, Marcks, Marcksl1, Mark2, Mark3, Mast2, Matk, Matr3, Mbd5, Mbd6, Mbip, Mbnl2, Mcam, Mccc1, Mcfd2, Mcl1, Mcm6, Mcoln3, Mcub, Mdfic, Mdh1 (PMID 22228805)
- Mdh2, Mdn1, Mecp2, Med10, Med15, Med18, Med20, Med23, Med26, Med28, Med30, Med31, Med6, Med8, Meis3, Mettl3, Mettl8, Mettl9, Mfap1b, Mfap3, Mff, Mfge8, Mfn1, Mfng, Slc33a2, Slc61a1, Mfsd8, Mgmt, Mgp, Mgrn1, Mib2, Mical1, Mical2, Mical3, Mid1ip1, Mief1, Mier1, Mif4gd, Mill2, Minpp1, Mipep, Mkrn1, Mkrn2, Mlf2, Mlh3, Mllt1, Mlx, Mlycd, Mme, Mmp12, Mmgt1, Mmgt2, Mmp17, Mmp1a, Mmp23, Mmp3, Mnat1, Mob3a, Mogs, Mon1a, Mon1b, Morc2a, Morc3, Morf4l2, Morn2, Mospd1, Mpv17, Mpv17l, Mr1, Mre11a, Mrgpra2b, Mrpl16, Mrpl20, Mrpl22, Mrpl24, Mrpl33, Mrpl39, Mrpl49, Mrpl52, Mrpl54, Mrps15, Mrps18c, Mrps25, Mrps26, Mrps30, Mrto4, Ms4a6d, Ms4a7, Mslnl, Msrb1, Mta3, Mtap, Mtbp, Mtch1, Mterf1a, Mterf3, Mtg1, Mtmr1, Mtmr12, Mtmr14, Mtpap, Mtrex, Mtus1, Mup2, Mustn1, Mutyh, Mvb12a, Mvp, Mxi1, Mxra7, Mybbp1a, Mycbp2, Myg1, Myh11, Myh9, Myl1, Myl12b, Myl6, Mylip, Myo18a, Myo1c, Myo1d, Myo1f, Myo1g, Myo5a, Myocd, Mysm1, Hemk2, Naa16, Nab1, Naca, Naglu, Nagpa, Nap1l1, Napa, Napepld, Napsa, Nars1, Nars2, Nat8f1, Ncald, Ncam1, Ncapd2, Ncaph2, Ncf4, Nckap1, Nckap1l, Nucleolin, Ncoa1, Ncoa5, Ndc1 (PMID 22228805)
- Ndn, Ndor1, Ndrg2, Ndst1, Ndufa5, Ndufaf1, Ndufb11, Ndufb2, Ndufb4, Ndufb9, Ndufs2, Ndufs4, Ndufs7, Ndufv1, Nedd4l, Nedd8, Neil2, Nek9, Neu2, Neurl4, Nfat5, Nfatc1, Nfe2l1, Nrf1, Nfkbib, Nfs1, Nfu1, Nhlrc1, Niban1, Nicn1, Nif3l1, Nifk, Nin, Nip7, Nipsnap3a, Nit1, Nkg7, Nkx2-3, Nkx6-1, Nlgn2, Nlk, Nln, Nmral1, Nob1, Noct, Nod1, Nol10, Nol11, Nol3, Nop10, Nop14, Nopchap1, Nox4, Noxo1, Npas4, Npc2, Npdc1, Npepl1, Npm1, Npr2, Nprl3, Npy1r, Nr2c2ap, Nr2f2, Nrbf2, Nrdc, Nrtn, Nsfl1c, Nsmce1, Nsmce2, Nsun5, Nt5c, Nt5c2, Nt5c3b, Nt5m, Ntan1, Ntf3, Nthl1, Ntn3, Ntrk2, Ntrk3, Nuak1, Nudc-ps1, Nudt16l1, Nudt18, Nudt21, Nudt22, Nudt4, Nudt6, Nup133, Nup155, Nup160, Nup42, Nup58, Nup62, Nup85, Nup93, Nup98, Nxf1, Nxt1, Oasl2, Oat, Obi1, Ociad1, Ogfod2, Ogn, Ogt, Or10ak16, Or11h23, Or11l3, Or1e19, Or2y11, Or4d10b, Or4p23, Or5an10, Or5b95, Or5g27, Or6d13, Or7e168, Or7e177, Or9i1b, Or9r7, Osbpl11, Osbpl2, Osbpl8, Osbpl9, Osm, Ostf1, Ostm1, Otud5, Otud6b, Oxr1, P2ry2, P2ry6, P3h2, Pabpc1, Pacs1, Pacsin2, Pacsin3, Paf1, Paip2b, Pak1, Pkn1, Pak3, Pak4, Pam, Pan2, Pard6a, Parp12, Parp2, Parp8, Pawr (PMID 22228805)
- Pbrm1, Pcbp3, Pcca, Pccb, Pcdh7, Pcf11, Pcgf1, Pcgf5, Pcif1, Pcmtd1, Pcmtd2, Pcnx1, Pcolce2, Pdcd11, Pdcd2, Pdcd2l, Pdcd5, Pdcd6ip, Pdcl3, Pde1a, Pde6d, Pdgfa, Pdhb, Pdia4, Pdia6, Pdik1l, Pdk3, Pdlim1, Pdlim2, Pdlim3, Pdlim4, Pdpk1, Pdxdc1, Pdzd11, Pdzrn3, Pear1, Pebp1, Pecam1, Pecr, Peli1, Peli2, Pes1, Pex13, Pex3, Pex7, Pf4, Pfdn2, Pfdn5, Pfkfb4, Pfn1, Pgap6, Pgm2, Pgm5, Phactr1, Phactr4, Phax, Phc2, Pheta1, Phex, Phf11, Phf11d, Phf12, Phf13, Phf14, Phf2, Phf20l1, Phf5a, Phf6, Phka1, Phldb1, Phrf1, Phtf2, Phykpl, Pias1, Picalm, Pick1, Pidd1, Pigp, Pik3ca, Pik3cd, Pik3r2, Pik3r6, Pip4k2a, Pipox, Pira4, Pitpna, Pitpnm1, Pkd2, Pkig, Pkn2, Pknox1, Pkp2, Pla2g15, Plac8, Plau, Plcb3, Plcb4, Plcd1, Plek, Plekha5, Plekhb2, Plekhg2, Plekhm1, Plin3, Plin4, Plp2, Plpbp, Pls3, Pmpcb, Pms2, Pnck, Pno1, Pnpla6, Podxl, Pofut3, Poglut1, Poglut2, Polb, Pold1, Poldip3, Polr1a, Polr1c, Polr1f, Polr1h, Polr2d, Rbp4, Polr2g, Polr2k, Polr3a, Polr3e, Polr3h, Pomp, Pon3, Pop4, Popdc2, Ppa2, Pparg, Ppat, Ppie, Ppm1b, Ppm1e, Ppm1m, Ppnr, Ppp1r10, Ppp1r14a, Ppp1r3f, Ppp1r9b, Ppp2ca, Ppp2r5c, Ppp2r5e, Ppp4r1 (PMID 22228805)
- Ppp4r3a, Ppp4r3b, Ppp6c, Ppp6r3, Ppt1, Pqbp1, Prcp, Prdx2, Prdx4, Prdx5, Prelp, Prep, Prf1, Prim2, Prkab2, Prkag2, Prkd1, Prkd3, Prkx, Prmt3, Prmt7, Prodh, Pros1, Prpf3, Prpf38a, Prpf39, Prpf40a, Prpf6, Prpf8, Prps1, Prpsap2, Prr14, Prss23, Prss36, Prune1, Psenen, Psg23, Psma2, Psmb10, Psmb2, Psmb5, Psmb6, Psmb7, Psmb8, Psmb9, Psmc3ip, Psmc4, Psmc5, Psmd10, Psmd11, Psmd12, Psmd14, Psmd6, Psmd8, Psmd9, Psme1, Psmg2, Pstpip1, Ptbp3, Ptcd3, Pter, Ptgir, Ptgis, Ptgr2, Ptk2, Ptk2b, Ptp4a2, Ptpn1, Ptpn11, Ptpn12, Ptpn18, Ptpn6, Ptpn9, Ptpra, Ptprb, Ptpre, Ptprs, Ptrh1, Pus3, Pus7l, Pwp2, Pygb, Pygo1, Pygo2, Qtrt1, R3hdm2, Rab10, Rab11fip3, Rab11fip5, Rab14, Rab18, Rab24, Rab27a, Rab34, Rab3il1, Rab4b, Rab5c, Rab6a, Rab7, Rab8a, Rab8b, Rab9, Rab9b, Rabep1, Rabgef1, Rabl3, Rack1, Rad50, Rad52, Rai1, Ralb, Ramp1, Ramp2, Ran, Ranbp1, Ranbp10, Rangap1, Rap1gap2, Rap1gds1, Rarb, Rarres2, Rars1, Rars2, Rasa2, Rasgrp3, Rasl12, Rassf1, Rassf3, Rassf4, Rin2, Rassf5, Rbbp9, Rbm10, Rbm12, Rbm18, Rbm19, Rbm41, Rbm42, Rbm43, Rbm45, Rbms1, RBMY1A1, Rbpms, Rbx1, Rcan2, Rcbtb2, Rcc1l, Rchy1, Rcn3, Rcsd1, Rdh5 (PMID 22228805)
- Rela, Relb, Relt, Rem1, Renbp, Repin1, Rer1, Retreg2, Rev3l, Rexo2, Rfc3, Rfc4, Rftn2, Rfwd3, Rfx1, Rfx2, Rgma, Rgs1, Rgs10, Rgs17, Rgs2, Rgs3, Rgs7bp, Rhbdf1, Rhbdl2, Rhobtb2, Rhoc, Rhod, Ric3, Ric8b, Rigi, Rin1, Riok1, Ripk2, Ripply3, Rmnd5b, Rnase4, Rnaseh2c, Rnasek, Rnf11, Rnf111, Rnf113a1, Rnf113a2, Rnf14, Rnf141, Rnf145, Rnf167, Rnf168, Rnf181, Rnf182, Rnf19a, Rnf31, Rnf6, Rnpepl1, Rock1, Rpa1, Rpain, Rpap1, Rpap2, Rpap3, Rpe, Rpf2, Rpl12, Rpl22l1, Rpl24, Rpl28, Rpl29, Rpl3, Rpl30, Rpl31, Rpl36a, Rpl39, Rpl7a, Rpl7l1, Rpp30, Rprd1b, Rps10, Rps13, Rps14, Rps16, Rps3a1, Rps5, Rps6ka2, Rps7, Rragb, Rras, Rras2, Rrbp1, Rrp15, Rsl1d1, Rsph3a, Rsu1, Rtcb, Rtel1, Rtl8c, Rtn1, Rtp4, Rundc1, Runx1t1, Rwdd4a, S100a10, S100a4, S100a6, Sacs, Samd14, Samd9l, Samhd1, Sap130, Sap30l, Sart3, Sbf1, Sbno2, Scaf8, Scamp1, Scaper, Scarb1, Scarb2, Scd1, Schip1, Scn3b, Scoc, Sctr, Scube3, Scx, Scyl1, Scyl3, Sdc2, Sdcbp, Sdhaf2, Sdhb, Sdsl, Sec11a, Sec11c, Sec13, Sec23b, Sec23ip, Sec24d, Sec63, Sel1l, Selenom, Selenop, Sem1, Sema3f, Sema5a, Sema6b, Septin6, Serbp1, Serf1, Sergef, Serinc5 (PMID 22228805)
- Serpina1b, Serpina3g, Serpina3m, Serpinb6b, Serpine2, Serping1, Serpini1, Setd1b, Setd3, Setdb2, Sf3a3, Sfrp2, Sfrp4, Sft2d2, Sfxn4, Sgcb, Sgcg, Sgf29, Sh3bgrl, Sh3bgrl3, Sh3bp2, Sh3rf1, Sh3rf2, Sharpin, Shmt2, Shroom3, Siah1a, Sipa1l1, Sirpa, Sirpb1a, Sirt2, Sirt3, Sirt5, Skic2, Skic3, Skil, Skp1, Slain2, Slamf8, Slc11a1, Slc12a9, Slc15a3, Slc22a1, Slc22a2, Slc22a7, SLC22A9, Slc23a2, Slc25a11, Slc25a14, Slc25a24, Slc25a25, Slc25a3, Slc25a38, Slc27a3, Slc2a13, Slc30a6, Slc30a7, Slc35a3, Slc35a4, Slc35b1, Slc35b3, Slc38a11, Slc39a14, Slc39a6, Slc41a2, Slc41a3, Slc45a4, Slc49a3, Slc4a3, Slc50a1, Slc66a2, Slc66a3, Slc6a7, Slc6a8, Slc7a6, Slc8b1, Slc9a1, Slc9b2, Slco2a1, Slco2b1, Slfn1, Slfn2, Slit3, Slmap, Slu7, Slx4, Smad1, Smad3, Smap2, Smarca4, Smarcal1, Smarcc2, Smarcd3, Smc1a, Smc5, Smc6, Smg7, Smn1, Smoc1, Smpd2, Smpd4, Smtn, Smu1, Smyd4, Snap29, Snapc1, Snapc3, Snf8, Snrnp200, Snrpd1, Snrpd2, Snrpd3, Snrpg, Sntb1, Sntg2, Snu13, Snupn, Snurf, Snw1, Snx1, Snx11, Snx12, Snx14, Snx18, Snx2, Snx25, Snx3, Snx4, Snx7, Snx8, Soat1, Socs3, Socs5, Socs6, Sod2, Sort1, Sox18, Sox5, Sp1, Spag7, Sparcl1, Spast, Spata6, Spata7, Spats2, Spc24, Spcs1, Spcs3, Spns1, Sppl3 (PMID 22228805)
- SPRR2A, Srf, Srfbp1, Sri, Srp14, Srp72, Srp9, Srsf2, Srsf5, Srsf6, Ss18, Ssbp2, Ssbp3, Ssbp4, Ssna1, Ssr4, St13, St3gal1, St3gal2, St3gal3, St6galnac4, St6galnac6, St7, St8sia4, Stab1, Stac, Stag1, Stag2, Stam, Stam2, Stambpl1, Stard5, Stat1, Stat3, Stat4, Stat6, Stau1, Stbd1, Stk24, Stk25, Stk32b, Stk38l, Stt3a, Stx12, Stx1a, Stx6, Stx7, Stx8, Styx, Sub1, Suclg1, Suclg2, Sugp2, Sulf1, Sumf2, Sumo2, Sumo3, Sun2, Supt4a, Supt6, Surf1, Surf2, Surf4, Surf6, Susd2, Svs6, Swap70, Syap1, Syf2, Syngr1, Synj2bp, Sypl1, Syt11, Syvn1, Szrd1, Tacc1, Tada1, Tada2a, Taf11, Taf12, Taf13, Taf9, Taf9b, Tagap, Tagln, Tank, Tars1, Tax1bp3, Tbc1d1, Tbc1d10b, Tbc1d15, Tbc1d19, Tbc1d2b, Tbc1d5, Tbc1d7, Tbk1, Tbp, Tbrg1, Tbx18, Tbx6, Tbxas1, Tcea2, Tceal1, Tceal6, Tcerg1, Tcf19, Tcf7l2, Tcirg1, Tcof1, Tdrd3, Tdrd7, Terf2, Terf2ip, Tes, Tesc, Tesk1, Tex10, Tex2, Tex261, Tfam, Tfap2b, Tfb1m, Tfcp2, Tfe3, Tfpt, Tgfb1i1, Tgfb2, Tgfbr1, Tgfbr3, Tgfbrap1, Tgif1, Tgm2, Tgs1, Tha1, Thap1, Thap4, Thap7, Thoc1, Thop1, Thra, Thumpd1, Tial1, Tiam2, Timd4, Timm9, Timp1, Tipin, Tirap, Tjap1, Tjp1 (PMID 22228805)
- Tjp2, Tk2, Tlcd5, Tle2, Tle4, Tle6, Tlk1, Tlnrd1, Tlr13, Tlr2, Tlr4, Tlr6, Tlr7, Tm2d3, Tm4sf1, Tm9sf2, Tmc7, Tmcc2, Slc9d1, Tmed2, Tmed3, Tmed4, Tmed8, Tmed9, Tmem106a, Tmem109, Tmem11, Tmem128, Tmem139, Tmem150a, Tmem160, Tmem167b, Tmem183a, Vma12, Tmem201, Tmem209, Tmem214, Tmem218, Cdc50a, Tmem38b, Tmem47, Tmem50b, Tmem51, Tmem63a, Tmem65, Tmem68, Tmod3, Tmtc2, Tmx4, Tnc, Tnfaip8, Tnfaip8l2, Tnfrsf11b, Tnfrsf12a, Tnfsf13b, Cnot12, Tnrc6c, Tns2, Toe1, Top1mt, Tor1aip2, Tor2a, Tpcn2, Tpd52l1, Tpd52l2, Tpm1, Tpp1, Tpp2, Tppp, Traf3, Traf6, Traf7, Trafd1, Trak1, Trak2, Tram1, Trap1, Trappc2, Trappc4, Trem2, Treml2, Trim3, Trim30a, Trim33, Trim36, Trim39, Trim8, Triobp, Trip12, Trmt1, Trmt10c, Trmt2a, Trmt6, Trp53bp1, Trp53inp2, Trpv2, Tsen15, Tsen2, Tspan2, Tspan6, Tsr1, Tsr2, Ttc27, Ttc3, Ttc33, Ttc5, Ttll12, Ttll5, Ttn, Ttpal, Ttr, Ttyh2, Tubb2b, Tubb6, Tubgcp4, Tug1, Tut1, Tut7, Txn2, Txndc12, Txnip, Tyms, Tyrobp, U2af2, Uap1l1, Uba1, Uba2, Ubap2, Ubd, Ube2d3, Ube2j1, Ube2k, Ube2q1, Ube2q2, Ube3a, Ubfd1, Ubl3, Ublcp1, Ubox5, Ubqln1, Ubr5, Ubr7, Ubxn1, Ubxn6, Uchl5, Uck1, Uck2, Ufsp2, Uhrf2, Ulk2, Umps (PMID 22228805)
- Unc45b, Upf2, Upp1, Use1, Usf1, Usf2, Ush2a, Usp1, Usp10, Usp14, Usp20, Usp3, Usp39, Usp4, Usp6nl, Utp6, Uty, Vac14, Vamp2, Vamp5, Vamp8, Vars1, Vbp1, Vcam1, Vdac2, Vegfc, Vhl, Vim, Vit, Vkorc1l1, Vmn1r229, Vps18, Chmp3, Vps26b, Vps28, Vps29, Vps33a, Vps35, Vps37b, Vps4b, Vps53, Vrk1, Vrk2, Vsig4, Vstm2b, Vti1b, Vwa5a, Vwc2, Washc3, Wdr1, Wdr11, Wdr18, Wdr37, Wdr5, Wdr53, Wdr55, Wdr75, Wdr76, Wdr77, Wfdc1, Wfs1, Whrn, Wipf1, Wipf2, Wls, Wnk1, Wnt2, Wrn, Wscd1, Wtip, Wwp2, Xirp1, Xk, Xkr8, Xpo5, Xrcc4, Xrcc6, Ybx3, Yeats4, Yipf1, Ylpm1, Yme1l1, Ythdf2, Ythdf3, Ywhab, Ywhae, Ywhag, Ywhaq, Zbed4, Zbtb14, Zbtb17, Zbtb18, Zbtb2, Zbtb22, Zbtb33, Zbtb39, Zbtb8os, Zc2hc1a, Zc3h15, Zc3h18, Zc3h4, Zc3h6, Zc3h7a, Zc4h2, Zcchc17, Zcchc3, Zcchc9, Zcwpw1, Zdhhc14, Zdhhc4, Zfand3, Zfand6, Zfc3h1, Zfhx2, Zfhx3, Zfp106, Zfp143, Zfp207, Zfp212, Zfp236, Zfp263, Zfp275, Zfp277, Zfp280c, Zfp281, Zfp282, Zfp292, Zfp317, Zfp322a, Zfp326, Noazfp, Zfp346, Zfp35, Zfp354a, Zfp367, Zfp36l1, Zfp39, Zfp398, Zfp410, Zfp414, Zfp451, Zfp472, Zfp579, Zfp58, Zfp593, Zfp595, Zfp607a, Zfp61, Zfp612, Zfp62 (PMID 22228805)
- Zfp629, Zfp637, Zfp638, Zfp639, Zfp654, Zfp667, Zfp68, Zfp692, Zfp710, Zfp758, Zfp760, Zfp770, Zfp787, Zfp825, Zfp85, Zfp87, Zfp90, Zfx, Zfyve16, Zfyve26, Zhx1, Zkscan1, Zkscan3, Zmat4, Zmpste24, Zng1, Znhit2, Znhit6, Znrd2, Znrf1, Zpr1, Zranb2, Zscan21, Zswim1, Zxda, Zxdc, Zyx (PMID 22228805)
- Aaas, Abat, Abca8b, Abcb1b, Abcb6, Abcc2, Abcc4, Abcg5, Abhd3, Abhd5, Acaa1a, Acaa1b, Acad8, Acbd5, Acot1, Acot2, Acot3, Acot4, Acox2, Acp3, Acsm1, Acsm5, Acss2, Actr6, Add1, Adh4, Adh7, Adm, Adprs, Aen, Afg2b, Afp, Agl, Agpat5, Agtpbp1, Ak1, Akr1b10, Akr1b8, Akr1c12, Akr1c13, Akr1c14, Akr1c19, Alas1, Aldh1l1, Aldh2, Aldh3a2, Alg11, Alox5, Amn, Amn1, Ampd2, Ankrd10, Aox1, Aox3, Apaf1, Aqp8, Arap2, Arhgap21, Arhgef16, Arih1, Arl4c, Armc1, Arvcf, Asb1, Asb13, Ascl2, Asic5, Atad3a, Atox1, Atp13a3, Atp1b3, Atp5if1, Atp6v1a, Avpi1, B3galnt2, Bach1, Bbc3, Bbox1, Bcas2, Bcl2l11, Bco1, Bet1l, Bin1, Blnk, Bloc1s2, Blvrb, Bmi1, Bms1, Bod1, Brd2, Bscl2, Btaf1, Btc, Brix1, Bysl, C1d, C1galt1, C2cd2, C76213, Cachd1, Cacybp, Caprin1, Casp3, Cat, Cbll1, Cbr1, Cbr3, Cby1, Ccdc122, Ccdc28a, Ccdc86, Ccnc, Ccng1, Ccno, Cd109, Cd14, Cd24a, Cda, Cdc42bpg, Cdk13, Cdkn1a, Cdkn2b, Cdkn2c, Cds2, Cenpt, Cep95, Ces1g, Ces1c, Ces1e, Ces1f, Ces2b, Ces2c, Ces2e, Ces2g, CES3, Cfhr2, Cgref1, Chac2, Ckap2, Ckmt1, Clcn5, Cldn2, Cldnd1, Cmas, Cmpk2, Cnot6, Cnpy4, Commd3, Commd6, Comt (PMID 19770486)
- Cops9, Coq2, Cpeb4, Cpped1, Cpt1a, Cpt1c, Creg1, Csgalnact2, Ctu1, Cyfip2, Cyp2a5, Cyp2c29, Cyp2c55, D16Ertd472e, Dact1, Dbf4, Dcaf12, Dclk3, Dda1, Ddc, Ddr1, Ddx20, Ddx39a, Defb1, Dennd2c, Depdc7, Dhx9, Dlg5, Dll1, Dmpk, Dnaja2, Dnaja4, Dnajb1, Dnajb2, Dnajc12, Dnajc2, Dnajc24, Dnajc9, Dnttip2, Dpf2, Dppa5a, Dpyd, Dr1, Dusp19, Dusp4, Dvl1, Dyrk3, Eaf1, Ecel1, Eda2r, Ednrb, Eed, Eef1e1, Eeig2, Efnb2, Efr3a, Ehd1, Ehhadh, Ei24, Eid1, Eif1ax, Eif3c, Eif5, Ell3, Elovl1, Elovl7, Emc4, Ephx1, Erbb3, Eri2, Esrra, Etf1, Etfrf1, Etnk1, Etv3, Exoc3, Exoc4, Exosc6, Exosc9, Eya3, F8a, Fabp1, Fabp2, Fam13a, Fam162a, Fam53b, Sack1h, Fam98b, Fas, Fat1, Fbxo30, Fbxw9, Fezf1, Fgfr1op2, Fhip1b, Fitm2, Fmo1, Fmo2, Fmo3, Fmo4, Fosl1, Foxa1, Foxo3, Foxq1, Fubp3, G6pd2, Galnt2, Gapdh, Gas2l3, Gask1b, Gcc1, Ggt6, Ggta1, Gin1, Gipc2, Gk, Gla, Glrx3, Gltp, Gmfg, Gmip, Gnb1l, Gne, Gnpnat1, Gosr1, Gpatch4, Gpcpd1, Grk2, Grpel2, Gsdme, Gsr, Gss, Gsta3, Gstm4, Gtf3c1, Gtpbp10, Gt(ROSA)26Sor, Gtse1, H2ac18, H2ac25, H2aj, H2bc21, H2-Q2, H2-T10, H2-T23, H3c1, H3c14, H3c15, H3f3a, H3f3b (PMID 19770486)
- H4c9, Hacd3, Hacl1, Hagh, Haus8, Hfe, Hmgcr, Hnrnpa1, Hnrnpll, Homer3, Homez, Hpgd, Hsbp1l1, Hsd17b11, Hsd17b6, Hsdl2, Hsp90aa1, Hspa2, Htatip2, Iars2, Icam1, Ier5, Iffo1, Ikbkg, Impact, Incenp, Inf2, Inpp5f, Insl6, Ireb2, Irs1, Irx5, Isca1, Itm2a, Jade3, Jpt1, Kank3, Kbtbd8, Kcnv2, Kctd18, Kctd20, Kctd9, Kdm2a, Kif5c, Klf6, Klhl42, Kpna1, Kpna4, Krt5, Lamp1, Ldhb, Leng1, Eif2d, Lif, Lmna, Lmo7, Lpar6, Lpin2, Lrig3, Lrp4, Lrp8, Lrrc39, Lrrc57, Ltf, Ltn1, Lxn, Lyrm2, Lysmd3, Lzic, Maco1, Mafk, Map2k3, Map4k4, Mapk9, Mapkapk3, Mapre2, Marveld3, Masp2, Mbnl1, Mbp, Mcm7, Med21, Med4, Mettl2, Mettl27, Mettl6, Mex3c, Mfsd1, Mgst3, Mlec, Mlkl, Mllt11, Mocos, Morf4l1, Mpzl1, Mreg, Mrpl13, Mrpl34, Mrpl47, Mrps6, Msh3, Msh6, Msl1, Mtmr7, Mtrf1l, Mtx1, Mxd4, Mycbp, Myo1h, N4bp1, N4bp2l1, Naa20, Nae1, Naif1, Nat8f5, Ncdn, Ncoa4, Ncor1, Ndrg1, Ndufab1, Ndufb10, Nfkbiz, Nfyb, Nlrp12, Noc4l, Nol9, Notch1, Notch3, Npb, Nr1i3, Nts, Nudc, Nudcd2, Nudt12, Nudt7, Nus1, Opn3, Orc5, P2rx7, Pa2g4, Pabpn1, Pcmt1, Pdap1, Pde12, Pde8a, Pdk4, Pdrg1, Perp, Pfdn4, Pfn2 (PMID 19770486)
- Pgs1, Phlda3, Pias3, Pigf, Pik3ap1, Pik3r3, Pim3, Pir, Pja1, Pkm, Pkp3, Pla2g12a, Plaa, Plec, Plek2, Plekha8, Plekhb1, Plekhh1, Plk2, Plk3, Plod2, Plpp3, Plpp6, Pmaip1, Pml, Pole3, Pole4, Polh, Polk, Polr1e, Polr3k, Pom121, Por, Ppard, Ppcs, Ppfibp2, Ppid, Ppil3, Ppm1d, Ppp1r3c, Ppwd1, Praf2, Prkag1, Prkrip1, Procr, Prpf38b, Prps2, Prpsap1, Prr15, Prrg4, Psma5, Psma7, Psmd5, Psrc1, Ptges3, Ptgr1, Ptgr3, Ptp4a3, Ptpdc1, Ptpn14, Rab30, Rab3d, Rab40c, Rad1, Rad51d, Rai2, Rap2a, Rap2b, Rasl2-9, Rassf6, Rb1, Rbbp6, Rbck1, Mak16, Rbm26, Rbm4, Rcan1, Rcan3, Rdh10, Rdh14, Rev1, Rfx7, Rhpn2, Rictor, Riok3, Ripk4, Rmdn2, Rnaseh1, Rnd3, Rnf128, Rnf187, Rpl17, Rpl27a, Rprm, Rps25, Rps27, Rps27l, Rpusd2, Rrn3, Rrp36, Rrs1, Ddi2, Rtn4rl2, Rxylt1, Saa4, Sac3d1, Sap30, Sbno1, Scnm1, Sectm1a, Serpinb6a, Sesn2, Setd4, Setd6, Sfn, Sgk2, Sh3bgrl2, Sh3d19, Sh3pxd2b, Sh3yl1, Sigirr, Siva1, Skic8, Slc10a2, Slc12a5, Slc12a6, Slc16a5, Slc20a2, Slc22a27, Slc22a5, Slc25a10, Slc25a17, Slc2a9, Slc35d1, Slc35e3, Slc37a2, Slc3a2, Slc46a3, Slc48a1, Slc4a11, Slc7a11, Slc7a9, Sltm, Smg1, Smg5, Smox, Snrnp25, Snrnp27, Snrpa1, Snx5 (PMID 19770486)
- Sod1, Sord, Xdh, Sowahb, Sox17, Sox4, Spc25, Spink5, Spint1, Spon1, Srek1, Srr, Srsf10, Srsf3, Srxn1, Ssbp1, St14, Stk17b, Stx3, Sucnr1, Sulf2, Sult1b1, Sult1d1, Suz12, Svip, Vamp7, Synm, Synpo, Sys1, Sytl1, Sytl2, Tac1, Taf1c, Taf1d, Tap1, Tbc1d17, Tbc1d8, Tbce, Tbrg4, Tchh, Tdo2, Tent4b, Tgm1, Tgoln1, Thbd, Them4, Them5, Themis, Thyn1, Tia1, Timm17b, Timm8b, Tinf2, Tiparp, Tlcd2, Tmbim1, Tmbim4, Tmcc3, Tmem14a, Tmem170, Tmem19, Tmem203, Cdc50b, Tmem71, Tmprss2, Tmx1, Tnfrsf21, Tnfrsf23, Tnrc6a, Tob1, Tomm70a, Tor1a, Trdmt1, Trim11, Trmt10a, Tshz1, Tsn, Ttc1, Ttc39b, Ttf2, Ttll1, Tuba8, Tubb4b, Txndc9, Tyw1, Uba3, Ubac1, Ubap1, Ubap2l, Ubc, Ube2i, Ube2l6, Ubr2, Ufsp1, Ugdh, Ugt1a9, Ugt2b1, Ugt2b34, Ugt2b35, Ugt2b5, Unkl, Upf1, Upf3b, Usp2, Utp20, Utp23, Vat1, Vldlr, Vopp1, Vps25, Vps36, Vps37a, Dcaf4, Dcaf10, Wdr36, Wdr45, Wnt9a, Xylb, Yars2, Yipf6, Ypel5, Zbtb42, Zc3h12d, Zdhhc18, Zfand2a, Zfp119b, Zfp273, Zfp365, Zfp385a, Zfp418, Zfp511, Zfp52, Zfp53, Zfp54, Zfp617, Zfp688, Zfp7, Zfp703, Zfp715, Zfp748, Zfp799, Zfp874a, Zfp941, Zfp954, Zfp958, Zfp97, Zkscan14, Znhit3, Zswim7 (PMID 19770486)
- Abca1, Abhd2, Ackr2, Ackr3, Acsm3, Adamts9, Adrb2, Ahrr, Ampd3, Angptl4, Angptl7, Ankrd33b, Apol7c, Arc, Arfgap3, Arid5a, Arl4d, Arrdc2, Asns, Ass1, Atf3, Atf4, Bax, Bean1, Bnip3, Btg2, Calca, Calr3, Ca5b, Cars1, Ccn2, Ccny, Cd200, Cd93, Cdr2l, Cebpd, Cebpg, Ces1g, Chac1, Chpf2, Chst15, Clec12b, Clic4, Clk3, Copg2os2, Coq10b, Cpne8, Csrnp1, Cth, Cttnbp2nl, Ddit4, Dedd2, Dennd3, Dnaja1, Dnajb4, Dnajb9, Dok7, Dop1a, Dtna, Dusp1, Dusp8, E2f6, Ecm1, Edem1, Eeig1, Egr1, Eif4ebp1, Eif4h, Emcn, Emp1, Endou, Epha2, Errfi1, Ets2, Exoc3l2, Fabp12, Fam107a, Fam117b, Fasn, Fbxo31, Fdx1, Fgfbp1, Fig4, Fkbp5, Fosl2, Frmd6, Fst, Gabarapl1, Gadd45g, Gdap10, Gdf15, Gdpd1, Gjb6, Glul, Gnmt, Gpbp1l1, Gpr146, Gsta1, Gstm3, Hecw2, Herpud1, Hk2, Hpcal1, Hsp90ab1, Hspa5, Hspa8, Hspb8, Iars1, Id1, Ifrd1, Il1r2, Il4ra, Il6ra, Inpp5d, Jade2, Jag2, Jaml, Jdp2, Kcnt1, Kdsr, Keap1, Klf13, Klf15, Klf4, Klhl2, Klhl21, Klhl29, Klhl5, Krt15, Limk1, Lox, Lpin1, Lpl, Lrrc10, Lrrc8a, Lrrc8c, Ly6c1, Ly6c2, Ly6i, Lyve1, Mafg, Manf, Mark4, Mars1, Mat2a, Mbd1, Mertk, Mir141, Mir34c, Mlxip (PMID 21569818)
- Mmp8, Mocs1, Mpp3, Mpzl2, Mt1, Mthfd2, Myrip, Naa25, Nampt, Ncoa3, Nebl, Nedd9, Nes, Neurl3, Nfil3, Nfkbia, Nhsl3, Niban2, Ninj1, Nkpd1, Nmb, Nos3, Nr4a1, Nr4a2, Ntn1, Or5b21, Osgin1, Otud7b, P2rx4, P2rx5, Palmd, Parp16, Pdlim5, Pdlim7, Per1, Per2, Pex11a, Phyhd1, Pkn3, Pla1a, Plat, Plaur, Plpp1, Plxna2, Pmvk, Pnpla2, Ppp1r15a, Ppp1r16b, Ppp1r2, Prdm1, Prdx6, Prdx6b, Prkab1, Prkd2, Proz, Prx, Psmd7, Pthlh, Ptp4a1, Ptprr, Pvr, Qsox1, Rab6b, Ramp3, Rap1b, Rasd1, Rasgrp4, Rhob, Rhoj, Rin3, Riok2, Ripk3, Rorc, Rtl8b, Rusc2, S1pr1, Sbds, Sdcbp2, Selenbp2, Sema7a, Serp2, Sgk1, Sgsm3, Sh3bp1, Sirt7, Slc10a6, Slc19a2, Slc25a29, Slc25a33, Slc2a1, Slc2a10, Slc30a1, Slc31a1, Slc35f5, Slc35g1, Slc38a2, Slc38a4, Slc43a3, Slc6a9, Slc7a1, Slc7a5, Sncg, Socs2, Sorbs1, Sorbs3, Sphk1, Spp1, Srgn, Srsf7, Stt3b, Sympk, Tbcc, Tcf23, Tent5b, Timp3, Tinagl1, Tmem140, Tmem213, Tnfaip3, Tob2, Trib3, Trim16, Trim24, Trim47, Tro, Trp53inp1, Tsc22d2, Tsc22d3, Tsku, Ttc39c, Txnl1, Ube2g2, Uchl1, Ucp2, Ugt1a6b, Unc5b, Vapa, Wipi1, Zbtb46, Zfand5, Zfp672, Zfp746, Zfp809, Zfp948, Zfpm1 (PMID 21569818)
- Abcc12, Abcc3, Ache, Adam12, Adam15, Adam8, Adgrg3, Adgrl4, Agpat4, Akap12, Akr1b7, Aldh3b1, Alox12, Ank3, Ankrd55, Apold1, Arhgap31, Arhgef15, Arhgef39, Armcx2, Atp1a3, Atp2b4, Atp8b5, Aurkb, B3gnt3, Bhlha15, Bmp2, Btnl9, C1qtnf6, C5ar1, C5ar2, Cav2, Cavin2, Ccdc120, Ccdc34, Ccdc80, Ccna2, Ccnb1, Ccr1, Cd200r1, Cd36, Cdc20, Cdca3, Cdcp1, Cdh5, Cdk1, Cdkn3, Cenpm, Cenpu, Cep112, Ces1b, Chrm1, Cip2a, Ckap2l, Ckap4, Cldn7, Colec10, Colgalt2, Coro2b, Creb5, Cxcr4, Cyp26a1, Cyp2a4, Cyyr1, Dagla, Dbn1, Diaph3, Dmtn, Dnai4, Dpysl3, Ecscr, Elk3, Emilin1, Espl1, Eya4, F13a1, Siral2, Fam177a2, Sack1f, Fanca, Fanci, Fat4, Fhit, Fignl1, Fli1, Flrt2, Flt4, Fmr1nb, Fscn1, Fyn, Gata3, Gins2, Gng5-ps, Gprc5a, Grhl3, H2-Ob, Hamp2, Hapln1, Hdgfl3, Hectd2, Hic1, Hlx, Hmcn1, Hrk, Hsd17b2, Hspa12b, Ifit1bl1, Ifitm1, Igsf23, Igsf3, Il1a, Il21r, Impdh1, Inka2, Iqgap3, Itgam, Jcad, Kazn, Kcnj10, Kcnj16, Kif11, Kif14, Kif15, Kif18b, Kif23, Kif26a, Kif4, Kifc1, Kit, Klhl4, Knl1, Layn, Loxl3, Lrrc32, Lrrc8b, Mamstr, Map1b, Map4k1, Mecom, Mefv, Melk, Mest, Mettl15, Miox, Mis18bp1, Mogat2, Ms4a4a, Msn, Mthfd1l, Myl9 (PMID 32417428)
- Myom3, Myzap, Nat8, Nat8f3, Ncapg, Ncf2, Ncoa7, Neurl1b, Nme4, Nptxr, Nrg1, Nrxn2, Nusap1, Oip5, Or2v2, Orm3, Osbpl10, P2ry12, Pakap, Parpbp, Parvb, Pbk, Pcdhga1, Pcdhgb2, Pcdhgb4, Pcdhgb6, Pcdhgc3, Pclaf, Pcp4l1, Pde2a, Pi16, Pimreg, Plac9, Plagl1, Plekhg1, Plekhm3, Plk1, Pls1, Plxnc1, Ppic, Prex2, Prickle1, Prr11, Prrg3, Pygm, Rapgef3, Rdh16, Ripor2, Rnf157, Rpl34-ps1, Rsph4a, Rtl5, Runx1, S100a8, Samd4, Scn8a, Sema3g, Serpina6, Shcbp1, She, Shisa9, Ska1, Slc4a8, Slco1a4, Slco3a1, Slfn4, Smco1, Smim22, Smpd3, Snhg11, Sorl1, Sp5, Spatc1, Spdl1, Spn, Srgap1, St6galnac3, Stil, Tagln2, Tal1, Tbx2, Tead4, Tek, Tfec, Tfrc, Tiam1, Tie1, Tifab, Tmem154, Tmem200b, Tmem44, Tmem62, Tmem86b, Tnfaip8l3, Tnfrsf19, Tnnc1, Tpm4, Tpx2, Tshz3, Tspan13, Tspan18, Ttc39a, Ttk, Tuba1a, Tulp2, Ube2c, Ugt1a7c, Uhrf1, Utp14b, Vash1, Vstm5, Vtcn1, Xlr3b, Xlr4a (PMID 32417428)
- Adgrg2, Adora2b, Aldh1a3, Ammecr1, Ankk1, Apol7a, Apol9a, Apol9b, Arg1, Auts2, Baiap2l1, Batf2, Bmal2, C1qtnf3, C4b, Cck, Ccl12, Ccr2, Cd207, Cdh3, Celf5, Ces1h, Ces2f, Chil3, Chil4, Chl1, Clec2e, Clec3b, Clec4a1, Col17a1, Col2a1, Col7a1, Creb3l3, Crisp3, Cxcl10, Cxcl9, Dach1, Dapk1, Dbil5, Dbndd1, Ddx59, Defb14, Defb3, Dhx58, Dnaaf3, Dnmt3l, Dsc2, Dsg1a, Dsg3, Dtx3l, Eif2ak2, Eif6, Epgn, Fcer1a, Fgf9, Fhip1a, Galnt6, Gbp2b, Gbp2, Gbp3, Gbp5, Gbp6, Gcat, Ggct, Gkn2, Gm2a, Gpr179, Grip1, Gsdmc, Gsdmc3, Gsdmc4, Gsdmcl2, H2-T13, H2-DMb1, H2-K2, H2-Q10, H2-Q5, H2-Q6, H2-T22, Icos, Idi2, Iffo2, Ifi35, Ifi44, Ifih1, Ifit1, Igtp, Iigp1, Il20ra, Il34, Irf1, Irf9, Irgm2, Isg15, Klk14, Klra15, Klra16, Klra22, Klra4, Krt12, Krt16, Krt17, Krt6a, Large2, Lgals3bp, Lyz2, Mab21l3, Mafb, Mcpt1, Mcpt2, Mmrn1, Ms4a6c, Msx2, Mx2, Nexmif, Ngef, Nlrc5, Nod2, Npl, Nrip3, Oas1a, Oas1c, Oas1f, Oas2, Orai2, P2ry1, Pak6, Pamr1, Pappa, Parp10, Parp9, Pgbd5, Phf11a, Pik3r1, Pla2g4d, Pld1, Ppp2r2c, Prss16, Ptpn13, Rnase2a, Rnase2b, Rnf222, Robo1, Rps4l, S100a7a, Saa2, Samd12, Serpinb3a, Serpinb3b, Serpinb3c (PMID 23735875)
